A lipid-related gene of Danio rerio (LIPID MAPS Proteome Database).

GO function: oxidoreductase activity, acting on paired donors, with incorporation or reduction of molecular oxygen (IEA)
GO process: sphingolipid biosynthetic process (IEA)
GO component: integral component of membrane (IEA)
Domains: Fatty acid desaturase, type 1; Sphingolipid delta4-desaturase; Sphingolipid delta4-desaturase, N-terminal

Together, these records describe degs1, delta(4)-desaturase, sphingolipid 1 (Danio rerio).